MED23: pathway-derived functional interactions
Reactome functional interaction network. Organism: Homo sapiens.

- MED23 acts on and is inhibited (-) by [activation, inhibition] TGFB1, TNF, WNT1, WNT10B.
- MED23 inhibits (-) and is acted on by [activation, inhibition, same reaction] CEBPA.
- MED23 is acted on by [activation] AJUBA.
- MED23 is acted on by [expression control] CTCF, GABPA, RAD21.
- MED23 is functionally linked, without direction, to [same complex, same reaction, shared input] CREBBP, HELZ2, MED1, NCOA1, NCOA2, NCOA6, RXRA.
- MED23 is functionally linked, without direction, to [same complex, shared input] ASH2L, CCNC, CDK8, DPY30, EP300, FAM120B, H3-3A, H3C1, H3C15, H4C1, KDM6A, KMT2D, MED10, MED12, MED13, MED14, MED15, MED16, MED17, MED20, MED24, MED25, MED26, MED27, MED30, MED31, MED4, MED6, MED7, MED8, NCOA3, NCOA4, PAGR1, PAXIP1, PPARG, PPARGC1A, PPARGC1B, RBBP5, THRAP3, WDR5.
- MED23 is functionally linked, without direction, to [same complex] CDK19, MED11, MED13L, MED18, MED19, MED21, MED22, MED28, MED29, MED9.
- MED23 is functionally linked, without direction, to [same reaction] CARM1, CCND3, CDK4, CEBPB, CHD9, EBF1, PPARA, SMARCD3, TBL1X, TBL1XR1, TGS1.
- MED23 is functionally linked, without direction, to [shared input] FABP4, HDAC3, NCOR1, NCOR2.
- MED23 is inhibited by (-) [inhibition] CDK5.